Pathway figure: Relationship between transcription factors and their regulatory factors
Paper: Integrated Quantitative Analysis of the Phosphoproteome and Transcriptome in Tamoxifen-resistant Breast Cancer. Masaaki Oyama, et al. J Biol Chem. 2011 Jan 7;286(1):818-829. PMC3013041, F5
Automatic matches of the figure's words to Homo sapiens gene names (unchecked): GSK3B, ELK4, TF, ELF4, JUNB, JUND

Caption: Relationship between transcription factors and their regulatory factors. Transcription factors (TF, rectangles) show different motif activity scores between WT and TamR cells and their regulatory genes (triangles), and signal mediators (circles) are visualized as a network (A, E2; B, HRG). Node color represents phosphorylation and TF activation differences between the two cell lines: red, higher activity in TamR than in WT; blue, higher activity in WT than in TamR; green, phosphorylation change was observed in only one cell or down-regulation only was observed; gray, no change. The edges were color-coded according to TF and regulator activation level in WT and TamR: red, higher activation of TFs and their regulators in TamR than in WT; blue, higher activation of TFs and their regulators in WT than in TamR; black, others. TFs with differential motif activity were inferred from gene expression data (see the supplemental materials for detail), and then factors regulating the predicted TFs were investigated by the KEGG pathway, PhosphoSitePlus, and NetworKIN databases. Relationships extracted from KEGG and PhosphoSitePlus are shown.
